Text mining of the figure suggests these Homo sapiens genes: MT-CO2, MT-CO1, LOX

Caption: Schematic outline summarizing the significant changes observed in the metabolic pathways. The upregulated metabolites identified in the serum samples have been marked in red and the downregulated metabolites have been marked in green. Membrane glycerophospholipids are upregulated in response to prednisone treatment. Arachidonic Acid (AA) metabolism via cyclooxygenase (COX) and lipoxygenase (LOX) pathway is downregulated causing reduction of pro-inflammatory metabolites. PG, Prostaglandin, TX, Thromboxane; LT, Leukotriene; HETE, Hydroxy-eicosatetraenoic acid; HpETE, Hydroperoxy-eicosatetraenoic acid; PLA, Phospholipase A.
Paper: Serum Metabolomic Response of Myasthenia Gravis Patients to Chronic Prednisone Treatment. Manjistha Sengupta, et al. PLoS One. 2014;9(7):e102635. PMC4102553, F5
Pathway figure: Serum Metabolomic Response of Myasthenia Gravis Patients to Chronic Prednisone Treatment
